4-(2,3-dihydro-1,4-benzodioxin-6-yl)-2,4-dihydro-5-((5-nitro-2-thiazolyl)thio)-3H-1,2,4-triazol-3-one
Mus musculus, Comparative Toxicogenomics Database, MeSH C576038

Effects on cell and tissue processes:
- 4-(2,3-dihydro-1,4-benzodioxin-6-yl)-2,4-dihydro-5-((5-nitro-2-thiazolyl)thio)-3H-1,2,4-triazol-3-one promotes the reaction [Doxorubicin results in increased positive regulation of cell death], in Mammary Glands, Animal, Cells, Cultured (PMID 25330770)
- 4-(2,3-dihydro-1,4-benzodioxin-6-yl)-2,4-dihydro-5-((5-nitro-2-thiazolyl)thio)-3H-1,2,4-triazol-3-one results in increased positive regulation of cell death, in Mammary Glands, Animal, Cells, Cultured (PMID 25330770)
